IL6ST: pathway-derived functional interactions
Reactome functional interaction network. Organism: Homo sapiens.

IL6ST acts on [activation, catalysis] SOS1.
IL6ST acts on [activation, same complex, same reaction, shared input] SOCS3.
IL6ST acts on [activation, same complex, shared input] STAT4.
IL6ST acts on [activation] FOXO1, GAB1, GAB2, GRB2, MAP2K1, MAP2K2, MAP2K6, MAPK1, MAPK3, MITF, PIAS1, PIAS3, STAT2, VAV1.
IL6ST acts on [catalysis] IRS1, IRS2, PIK3CB, SHC1, SLA2, SOS2.
IL6ST acts on and is acted on by [activation, expression control] STAT5A.
IL6ST acts on and is acted on by [catalysis, same complex, same reaction, shared input] IL6, IL6R.
IL6ST inhibits (-) [inhibition] PRKCD.
IL6ST is acted on by [activation, catalysis, expression control, inhibition, same complex, shared input] STAT1, STAT3.
IL6ST is acted on by [catalysis, inhibition, same complex, same reaction, shared input] JAK1, JAK2.
IL6ST is acted on by [expression control] AR, STAT5B.
IL6ST is functionally linked, without direction, to [activation, inhibition, same complex, shared input] PTPN11.
IL6ST is functionally linked, without direction, to [same complex, same reaction, shared input] IL12A, IL12RB1, IL12RB2.
IL6ST is functionally linked, without direction, to [same complex, same reaction] LMO4, TYK2.
IL6ST is functionally linked, without direction, to [same complex, shared input] CBL, CLCF1, CNTF, CNTFR, CRLF1, CTF1, CXCL8, CXCR1, CXCR2, EBI3, HCK, IL10RA, IL11, IL11RA, IL13RA1, IL13RA2, IL15, IL20RA, IL21, IL23A, IL2RA, IL2RB, IL3RA, IL4R, IL5RA, LIF, LIFR, OSM, OSMR.
IL6ST is functionally linked, without direction, to [same reaction] IL12B.
IL6ST is inhibited by (-) [inhibition, same complex, shared input] IL27, IL27RA.
IL6ST is inhibited by (-) [inhibition] PTPRE.